Pathway1 (SBML model, repository BIOIN401/Project14-T2PW)

Organism: Homo sapiens

Compartments: Homo sapiens, Endoplasmic Reticulum

Species
- 2,3-oxidosqualene: symbol Compound2; initial 1; PubChem 5366020
- lanosterol: symbol Compound3; initial 1; HMDB HMDB0001251; KEGG C01724; PubChem 246983; CHEBI:16521
- Lanosterol synthase: symbol ProteinComplex1; initial 1; UniProt P48449 LSS
- Lanosterol synthase: symbol Protein9660; initial 1; UniProt P48449 LSS
- 4,4-dimethylcholesta-8(9),14,24-trien-3β-ol: symbol Compound4; initial 1
- Lanosterol 14-alpha demethylase: symbol ProteinComplex2; initial 1; UniProt Q16850 CYP51A1
- Lanosterol 14-alpha demethylase: symbol Protein9661; initial 1; UniProt Q16850 CYP51A1
- desmosterol: symbol Compound5; initial 1; HMDB HMDB0002719; KEGG C01802; PubChem 439577; CHEBI:17737
- cholesterol: symbol Compound1; initial 1; HMDB HMDB0000067; KEGG C00187; PubChem 5997; CHEBI:16113
- Delta(24)-sterol reductase: symbol ProteinComplex3; initial 1; UniProt Q15392 DHCR24
- Delta(24)-sterol reductase: symbol Protein9663; initial 1; UniProt Q15392 DHCR24
- Methylsterol monooxygenase 1: symbol ProteinComplex4; initial 1; UniProt Q15800 MSMO1
- Methylsterol monooxygenase 1: symbol Protein9662; initial 1; UniProt Q15800 MSMO1

Reactions
1. 2,3-oxidosqualene → lanosterol (biochemical reaction): 2,3-oxidosqualene => lanosterol
   enzymatic catalyst: Lanosterol synthase (ProteinComplex1)
2. lanosterol → 4,4-dimethylcholesta-8(9),14,24-trien-3β-ol (biochemical reaction): lanosterol => 4,4-dimethylcholesta-8(9),14,24-trien-3β-ol
   enzymatic catalyst: Lanosterol 14-alpha demethylase (ProteinComplex2)
3. desmosterol → cholesterol (biochemical reaction): desmosterol => cholesterol
   enzymatic catalyst: Delta(24)-sterol reductase (ProteinComplex3)
4. 4,4-dimethylcholesta-8(9),14,24-trien-3β-ol → cholesterol (biochemical reaction): cholesterol => 4,4-dimethylcholesta-8(9),14,24-trien-3β-ol
   enzymatic catalyst: Methylsterol monooxygenase 1 (ProteinComplex4)